PathWhiz transport with no transporter recorded (Mus musculus)

PE(18:0/20:0): Endoplasmic Reticulum Membrane => Mitochondrial membrane
PC(18:0/20:0): Endoplasmic Reticulum Membrane <=> Mitochondrial membrane
PE(18:0/20:1(11Z)): Mitochondrial Inner Membrane => Mitochondrial membrane
PE(18:0/20:1(11Z)): Endoplasmic Reticulum Membrane => Mitochondrial membrane
PC(18:0/20:1(11Z)): Endoplasmic Reticulum Membrane <=> Mitochondrial membrane
PE(18:0/20:2(11Z,14Z)): Mitochondrial Inner Membrane => Mitochondrial membrane
PE(18:0/20:2(11Z,14Z)): Endoplasmic Reticulum Membrane => Mitochondrial membrane
PC(18:0/20:2(11Z,14Z)): Endoplasmic Reticulum Membrane <=> Mitochondrial membrane
PE(18:0/20:3(5Z,8Z,11Z)): Mitochondrial Inner Membrane => Mitochondrial membrane
PE(18:0/20:3(5Z,8Z,11Z)): Endoplasmic Reticulum Membrane => Mitochondrial membrane
PC(18:0/20:3(5Z,8Z,11Z)): Endoplasmic Reticulum Membrane <=> Mitochondrial membrane
PE(18:0/20:3(8Z,11Z,14Z)): Mitochondrial Inner Membrane => Mitochondrial membrane
PE(18:0/20:3(8Z,11Z,14Z)): Endoplasmic Reticulum Membrane => Mitochondrial membrane
PC(18:0/20:3(8Z,11Z,14Z)): Endoplasmic Reticulum Membrane <=> Mitochondrial membrane
PE(18:0/20:4(5Z,8Z,11Z,14Z)): Mitochondrial Inner Membrane => Mitochondrial membrane
PE(18:0/20:4(5Z,8Z,11Z,14Z)): Endoplasmic Reticulum Membrane => Mitochondrial membrane
PC(18:0/20:4(5Z,8Z,11Z,14Z)): Endoplasmic Reticulum Membrane <=> Mitochondrial membrane
PE(18:0/20:4(8Z,11Z,14Z,17Z)): Mitochondrial Inner Membrane => Mitochondrial membrane
PE(18:0/20:4(8Z,11Z,14Z,17Z)): Endoplasmic Reticulum Membrane => Mitochondrial membrane
PC(18:0/20:4(8Z,11Z,14Z,17Z)): Endoplasmic Reticulum Membrane <=> Mitochondrial membrane
PE(18:0/20:5(5Z,8Z,11Z,14Z,17Z)): Mitochondrial Inner Membrane => Mitochondrial membrane
PE(18:0/20:5(5Z,8Z,11Z,14Z,17Z)): Endoplasmic Reticulum Membrane => Mitochondrial membrane
PC(18:0/20:5(5Z,8Z,11Z,14Z,17Z)): Endoplasmic Reticulum Membrane <=> Mitochondrial membrane
PE(18:0/22:0): Mitochondrial Inner Membrane => Mitochondrial membrane
PE(18:0/22:0): Endoplasmic Reticulum Membrane => Mitochondrial membrane
PC(18:0/22:0): Endoplasmic Reticulum Membrane <=> Mitochondrial membrane
PE(18:0/22:1(13Z)): Mitochondrial Inner Membrane => Mitochondrial membrane
PE(18:0/22:1(13Z)): Endoplasmic Reticulum Membrane => Mitochondrial membrane
PC(18:0/22:1(13Z)): Endoplasmic Reticulum Membrane <=> Mitochondrial membrane
PE(18:0/22:2(13Z,16Z)): Mitochondrial Inner Membrane => Mitochondrial membrane
PE(18:0/22:2(13Z,16Z)): Endoplasmic Reticulum Membrane => Mitochondrial membrane
PC(18:0/22:2(13Z,16Z)): Endoplasmic Reticulum Membrane <=> Mitochondrial membrane
PE(18:0/22:4(7Z,10Z,13Z,16Z)): Mitochondrial Inner Membrane => Mitochondrial membrane
PE(18:0/22:4(7Z,10Z,13Z,16Z)): Endoplasmic Reticulum Membrane => Mitochondrial membrane
PC(18:0/22:4(7Z,10Z,13Z,16Z)): Endoplasmic Reticulum Membrane <=> Mitochondrial membrane
PE(18:0/22:5(4Z,7Z,10Z,13Z,16Z)): Mitochondrial Inner Membrane => Mitochondrial membrane
PE(18:0/22:5(4Z,7Z,10Z,13Z,16Z)): Endoplasmic Reticulum Membrane => Mitochondrial membrane
PC(18:0/22:5(4Z,7Z,10Z,13Z,16Z)): Endoplasmic Reticulum Membrane <=> Mitochondrial membrane
PE(18:0/22:5(7Z,10Z,13Z,16Z,19Z)): Mitochondrial Inner Membrane => Mitochondrial membrane
PE(18:0/22:5(7Z,10Z,13Z,16Z,19Z)): Endoplasmic Reticulum Membrane => Mitochondrial membrane
PC(18:0/22:5(7Z,10Z,13Z,16Z,19Z)): Endoplasmic Reticulum Membrane <=> Mitochondrial membrane
PE(18:0/22:6(4Z,7Z,10Z,13Z,16Z,19Z)): Mitochondrial Inner Membrane => Mitochondrial membrane
PE(18:0/22:6(4Z,7Z,10Z,13Z,16Z,19Z)): Endoplasmic Reticulum Membrane => Mitochondrial membrane
PC(18:0/22:6(4Z,7Z,10Z,13Z,16Z,19Z)): Endoplasmic Reticulum Membrane <=> Mitochondrial membrane
PE(18:0/24:0): Mitochondrial Inner Membrane => Mitochondrial membrane
PE(18:0/24:0): Endoplasmic Reticulum Membrane => Mitochondrial membrane
PC(18:0/24:0): Endoplasmic Reticulum Membrane <=> Mitochondrial membrane
PE(18:0/24:1(15Z)): Mitochondrial Inner Membrane => Mitochondrial membrane
PE(18:0/24:1(15Z)): Endoplasmic Reticulum Membrane => Mitochondrial membrane
PC(18:0/24:1(15Z)): Endoplasmic Reticulum Membrane <=> Mitochondrial membrane
PE(18:1(11Z)/18:1(11Z)): Mitochondrial Inner Membrane => Mitochondrial membrane
PE(18:1(11Z)/18:1(11Z)): Endoplasmic Reticulum Membrane => Mitochondrial membrane
PC(18:1(11Z)/18:1(11Z)): Endoplasmic Reticulum Membrane <=> Mitochondrial membrane
PE(18:1(11Z)/18:1(9Z)): Mitochondrial Inner Membrane => Mitochondrial membrane
PE(18:1(11Z)/18:1(9Z)): Endoplasmic Reticulum Membrane => Mitochondrial membrane
PC(18:1(11Z)/18:1(9Z)): Endoplasmic Reticulum Membrane <=> Mitochondrial membrane
PE(18:1(11Z)/18:2(9Z,12Z)): Mitochondrial Inner Membrane => Mitochondrial membrane
PE(18:1(11Z)/18:2(9Z,12Z)): Endoplasmic Reticulum Membrane => Mitochondrial membrane
PC(18:1(11Z)/18:2(9Z,12Z)): Endoplasmic Reticulum Membrane <=> Mitochondrial membrane
PE(18:1(11Z)/18:3(6Z,9Z,12Z)): Mitochondrial Inner Membrane => Mitochondrial membrane
PE(18:1(11Z)/18:3(6Z,9Z,12Z)): Endoplasmic Reticulum Membrane => Mitochondrial membrane
PC(18:1(11Z)/18:3(6Z,9Z,12Z)): Endoplasmic Reticulum Membrane <=> Mitochondrial membrane
PE(18:1(11Z)/18:3(9Z,12Z,15Z)): Mitochondrial Inner Membrane => Mitochondrial membrane
PE(18:1(11Z)/18:3(9Z,12Z,15Z)): Endoplasmic Reticulum Membrane => Mitochondrial membrane
PC(18:1(11Z)/18:3(9Z,12Z,15Z)): Endoplasmic Reticulum Membrane <=> Mitochondrial membrane
PE(18:1(11Z)/18:4(6Z,9Z,12Z,15Z)): Mitochondrial Inner Membrane => Mitochondrial membrane
PE(18:1(11Z)/18:4(6Z,9Z,12Z,15Z)): Endoplasmic Reticulum Membrane => Mitochondrial membrane
PC(18:1(11Z)/18:4(6Z,9Z,12Z,15Z)): Endoplasmic Reticulum Membrane <=> Mitochondrial membrane
PE(18:1(11Z)/20:0): Mitochondrial Inner Membrane => Mitochondrial membrane
PE(18:1(11Z)/20:0): Endoplasmic Reticulum Membrane => Mitochondrial membrane
PC(18:1(11Z)/20:0): Endoplasmic Reticulum Membrane <=> Mitochondrial membrane
PE(18:1(11Z)/20:1(11Z)): Mitochondrial Inner Membrane => Mitochondrial membrane
PE(18:1(11Z)/20:1(11Z)): Endoplasmic Reticulum Membrane => Mitochondrial membrane
PC(18:1(11Z)/20:1(11Z)): Endoplasmic Reticulum Membrane <=> Mitochondrial membrane
PE(18:1(11Z)/20:2(11Z,14Z)): Mitochondrial Inner Membrane => Mitochondrial membrane
PE(18:1(11Z)/20:2(11Z,14Z)): Endoplasmic Reticulum Membrane => Mitochondrial membrane
PC(18:1(11Z)/20:2(11Z,14Z)): Endoplasmic Reticulum Membrane <=> Mitochondrial membrane
PE(18:1(11Z)/20:3(5Z,8Z,11Z)): Mitochondrial Inner Membrane => Mitochondrial membrane
PE(18:1(11Z)/20:3(5Z,8Z,11Z)): Endoplasmic Reticulum Membrane => Mitochondrial membrane
PC(18:1(11Z)/20:3(5Z,8Z,11Z)): Endoplasmic Reticulum Membrane <=> Mitochondrial membrane
PE(18:1(11Z)/20:3(8Z,11Z,14Z)): Mitochondrial Inner Membrane => Mitochondrial membrane
PE(18:1(11Z)/20:3(8Z,11Z,14Z)): Endoplasmic Reticulum Membrane => Mitochondrial membrane
PC(18:1(11Z)/20:3(8Z,11Z,14Z)): Endoplasmic Reticulum Membrane <=> Mitochondrial membrane
PE(18:1(11Z)/20:4(5Z,8Z,11Z,14Z)): Mitochondrial Inner Membrane => Mitochondrial membrane
PE(18:1(11Z)/20:4(5Z,8Z,11Z,14Z)): Endoplasmic Reticulum Membrane => Mitochondrial membrane
PC(18:1(11Z)/20:4(5Z,8Z,11Z,14Z)): Endoplasmic Reticulum Membrane <=> Mitochondrial membrane
PE(18:1(11Z)/20:4(8Z,11Z,14Z,17Z)): Mitochondrial Inner Membrane => Mitochondrial membrane
PE(18:1(11Z)/20:4(8Z,11Z,14Z,17Z)): Endoplasmic Reticulum Membrane => Mitochondrial membrane
PC(18:1(11Z)/20:4(8Z,11Z,14Z,17Z)): Endoplasmic Reticulum Membrane <=> Mitochondrial membrane
PE(18:1(11Z)/20:5(5Z,8Z,11Z,14Z,17Z)): Mitochondrial Inner Membrane => Mitochondrial membrane
PE(18:1(11Z)/20:5(5Z,8Z,11Z,14Z,17Z)): Endoplasmic Reticulum Membrane => Mitochondrial membrane
PC(18:1(11Z)/20:5(5Z,8Z,11Z,14Z,17Z)): Endoplasmic Reticulum Membrane <=> Mitochondrial membrane
PE(18:1(11Z)/22:0): Mitochondrial Inner Membrane => Mitochondrial membrane
PE(18:1(11Z)/22:0): Endoplasmic Reticulum Membrane => Mitochondrial membrane
PC(18:1(11Z)/22:0): Endoplasmic Reticulum Membrane <=> Mitochondrial membrane
PE(18:1(11Z)/22:1(13Z)): Mitochondrial Inner Membrane => Mitochondrial membrane
PE(18:1(11Z)/22:1(13Z)): Endoplasmic Reticulum Membrane => Mitochondrial membrane
PC(18:1(11Z)/22:1(13Z)): Endoplasmic Reticulum Membrane <=> Mitochondrial membrane
PE(18:1(11Z)/22:2(13Z,16Z)): Mitochondrial Inner Membrane => Mitochondrial membrane
PE(18:1(11Z)/22:2(13Z,16Z)): Endoplasmic Reticulum Membrane => Mitochondrial membrane
PC(18:1(11Z)/22:2(13Z,16Z)): Endoplasmic Reticulum Membrane <=> Mitochondrial membrane
PE(18:1(11Z)/22:4(7Z,10Z,13Z,16Z)): Mitochondrial Inner Membrane => Mitochondrial membrane
PE(18:1(11Z)/22:4(7Z,10Z,13Z,16Z)): Endoplasmic Reticulum Membrane => Mitochondrial membrane
PC(18:1(11Z)/22:4(7Z,10Z,13Z,16Z)): Endoplasmic Reticulum Membrane <=> Mitochondrial membrane
PE(18:1(11Z)/22:5(4Z,7Z,10Z,13Z,16Z)): Mitochondrial Inner Membrane => Mitochondrial membrane